ZNF211 (Homo sapiens): relations recorded in Comparative Toxicogenomics Database

ZNF211 is affected by Arsenic [PMID 25304211]; N(alpha)-methyl-L-tryptophan [PMID 31054353]; Selenium [PMID 19244175]; acrolein [PMID 32699268, 32845096]; aflatoxin B1 [PMID 21641981]; alpha-pinene [PMID 32699268]; aristolochic acid A [PMID 33212167]; benzo[a]pyrene [PMID 20106945, 21632981]; bisphenol A [PMID 31601247, 36232920]; copper(II) oxide [PMID 22077320]; copper(II) sulfate [PMID 19549813]; ethyl methanesulfonate [PMID 23649840]; formaldehyde [PMID 23649840]; fulvestrant [PMID 31601247]; gallic acid [PMID 34408198]; geraniol [PMID 27683099]; hydralazine [PMID 17183730]; methyl methanesulfonate [PMID 23649840]; ozone [PMID 32699268, 32845096]; quercetin [PMID 21632981]; sodium arsenite [PMID 28595984, 34032870]; temozolomide [PMID 31758290]; valproic acid [PMID 17183730]; volatile organic compound [PMID 32699268].